Curated chemical-gene interactions, Comparative Toxicogenomics Database
Organism: Homo sapiens

Effects on cell and tissue processes:
- [sodium arsenite affects lipid metabolic process] which results in increased abundance of the compound, in Hep G2 Cells (PMID 38734222)

Compound: jasmonic acid (MeSH C011006)
